Compound: Diglucosyl-(2,3-dihydroxybenzoylserine)3
KEGG compound C22187
Also called: Salmochelin S2

Properties:
  Formula: C42H49N3O26
  Exact mass: 1011.2604
  Mol weight: 1011.84

Reactions:
  Diglucosyl-enterobactin + H2O <=> Diglucosyl-(2,3-dihydroxybenzoylserine)3 (R12475, EC 3.1.1.107)

Cross-references:
  PubChem: 405226378
